Roles of CD98 in cancer
CD98 at the crossroads of adaptive immunity and cancer. Joseph M. Cantor, et al. J Cell Sci. 2012 Mar 15;125(6):1373-1382. PMC3336374, F4

Roles of CD98 in cancer. CD98 has two main biochemical functions, amino acid transport and integrin signaling; both appear important in tumor growth and metastasis. Left panel: CD98 amino acid transport in cancer. LAT-1 and LAT-2, the most commonly studied CD98 light chains, are system L bi-directional transporters of large neutral amino acids. Unidirectional transporters (such as system A or N transporters) import the non-essential amino acid glutamine into a rapidly growing cell. LAT-1 or LAT-2 can then export glutamine in exchange for importing EAAs. EAAs then activate the mTOR pathway, blocking autophagy and promoting cell growth and protein synthesis. Right panel: CD98 integrin signaling in cancer. CD98hc interacts with integrins and mediates integrin-dependent signals that promote tumorigenesis. CD98-dependent integrin signaling through proteins such as AKT, p130CAS (also known as BCAR1) and focal adhesion kinase (FAK) allow tumor cell survival and proliferation without anchorage.
